Organism: Mus musculus
Source: PhosphoSitePlus regulatory sites

Modified sites with a known effect (1):
- S5 phosphorylation: ___MKVAsGSAAAAA | function: intracellular localization | note: forskolin-induced nuclear localization | PMID 17412691

Protein: Id1 (inhibitor of DNA binding 1, HLH protein)
Protein type: DNA-binding; Transcription, coactivator/corepressor
UniProt: P20067
